A KEGG ortholog group

[Functional classification]
- KEGG Orthology (KO) > Not Included in Pathway or Brite > Unclassified: signaling and cellular processes > Signaling proteins

The ortholog described above: transmembrane 4 L6 family member 20
KEGG ortholog K24923
Symbol: TM4SF20

[Genes in model organisms]
- Homo sapiens (human): TM4SF20
- Mus musculus (house mouse): Tm4sf20
- Rattus norvegicus (rat): Tm4sf20

[Cross-references]
- TC: 8.A.75.1.4

[References]
- Chen Q et al. Sustained induction of collagen synthesis by TGF-beta requires regulated intramembrane proteolysis of CREB3L1. PLoS One 9:e108528 (2014) doi:10.1371/journal.pone.0108528
